Protein: GPX4 (glutathione peroxidase 4)
Species: Homo sapiens
Database: PhosphoSitePlus regulatory sites
Protein type: EC 1.11.1.12; Lipid Metabolism - arachidonic acid; Mitochondrial; Nuclear envelope; Other Amino Acids Metabolism - glutathione; Oxidoreductase
UniProt: P36969

Modified sites with a known effect (3):
- S2 phosphorylation: ______MsLGRLCRL | function: molecular association, regulation; intracellular localization | process: carcinogenesis, induced; cell growth, induced | protein binding: p53 (induced) | PMID 37554285
- S131 phosphorylation: NVKFDMFsKICVNGD | function: protein stabilization; molecular association, regulation | process: carcinogenesis, induced; autophagy, inhibited | protein binding: HSC70 (disrupted) | PMID 37156912
- K191 ubiquitylation: EEPLVIEkDLPHYF_ | function: protein degradation | note: induction of ferroptosis | PMID 38110356
